enabled by sich211-68a17.7 Drer
GO-CAM causal activity model. Organism: Danio rerio.
Gene products: uqcc6

Activities:
1. activity of uqcc6 [mutant phenotype: PMID 32161263]
   part of: mitochondrial respiratory chain complex III assembly [PMID 32161263]